Organism: Pseudomonas aeruginosa PAO1
General function: Involved in ATP binding
Specific function: Catalyzes the transfer of a dimethylallyl group onto the adenine at position 37 in tRNAs that read codons beginning with uridine, leading to the formation of N6-(dimethylallyl)adenosine (i(6)A)

## Reactions
Dimethylallylpyrophosphate + tRNA <=> Pyrophosphate + tRNA containing 6-isopentenyladenosine
Dimethylallylpyrophosphate + tRNA => Pyrophosphate + tRNA containing 6-dimethylallyladenosine

## Metabolites
Dimethylallylpyrophosphate; Pyrophosphate

## Gene Ontology
Function: adenyl nucleotide binding; adenyl ribonucleotide binding; ATP binding; binding; nucleoside binding; purine nucleoside binding
Process: cellular macromolecule metabolic process; macromolecule metabolic process; metabolic process; ncRNA metabolic process; RNA metabolic process; tRNA metabolic process; tRNA processing

Protein: tRNA dimethylallyltransferase (miaA, PA4945); also called Dimethylallyl diphosphate:tRNA dimethylallyltransferase, DMAPP:tRNA dimethylallyltransferase, DMATase, Isopentenyl-diphosphate:tRNA isopentenyltransferase, IPP transferase, IPPT, IPTase